Pathway figure: Golgi Phosphoprotein 3 Regulates the Physical Association of Glycolipid Glycosyltransferases
Paper: Golgi Phosphoprotein 3 Regulates the Physical Association of Glycolipid Glycosyltransferases . Fernando M. Ruggiero, et al. Int J Mol Sci. 2022 Sep;23(18):10354. PMC9499508, F1

Caption: Synthesis pathway of 0-a-and b-series gangliosides by the successive stepwise addition of monosaccharides to the growing oligosaccharide chain. β4GalT-VI, UDP-Gal:glucosylceramide galactosyltransferase; ST3Gal-V, CMP-NeuAc:lactosylceramide sialyltransferase; ST8Sia-I, CMP-NeuAc:GM3 sialyltransferase; β4GalNAcT-I, UDP-GalNAc: LacCer/GM3/GD3 N-acetylgalactosaminyltransferase; β3GalT-IV, UDP-Gal:GA2/GM2/GD2 galactosyltransferase (GM1 synthase); ST3Gal-II, CMP-NeuAc:GA1/GM1/GD1b sialyltransferase (GD1a synthase). Gangliosides evaluated in the current study, GM1 and GD1a, are highlighted in red and green, respectively. Cer: ceramide; Glc: glucose; Gal: galactose; GalNAc: N-acetylgalactosamine; Neu5Ac: N-Acetylneuraminic acid.
